EC 2.5.1.113: [CysO sulfur-carrier protein]-thiocarboxylate-dependent cysteine synthase

Reaction catalysed:
- [CysO sulfur-carrier protein]-C-terminal-Gly-aminoethanethioate + O-phospho-L-serine + H(+) = [CysO sulfur-carrier protein]-Gly-NH-CH2-C(O)-S-L-Cys + phosphate
Other names: CysO-thiocarboxylate-dependent cysteine synthase
Comments:
- The enzyme participates in an alternative pathway for L-cysteine biosynthesis that involves a protein-bound thiocarboxylate as the sulfide donor.
- The enzyme from the bacterium Mycobacterium tuberculosis also has very low activity with O(3)-acetyl-L-serine (cf. EC 2.5.1.65).
- Formerly EC 2.5.1.n5.
Class: Transferases (EC 2.-.-.-) > Transferring alkyl or aryl groups, other than methyl groups (EC 2.5.-.-) > Transferring alkyl or aryl groups, other than methyl groups (EC 2.5.1.-)
Rhea reactions: [CysO sulfur-carrier protein]-C-terminal-Gly-aminoethanethioate + O-phospho-L-serine + H(+) = [CysO sulfur-carrier protein]-Gly-NH-CH2-C(O)-S-L-Cys + phosphate (RHEA:48740)
Cofactors recorded on its proteins: pyridoxal 5'-phosphate (3)
Pathways recorded on its proteins:
- Amino-acid biosynthesis; L-cysteine biosynthesis (3)

Swiss-Prot proteins (3 in 3 organisms):
- Mycobacterium bovis (strain ATCC BAA-935 / AF2122/97): cysM (P63874)
- Mycobacterium tuberculosis (strain ATCC 25618 / H37Rv): cysM (P9WP53)
- Mycobacterium tuberculosis (strain CDC 1551 / Oshkosh): cysM (P9WP52)
